Tricarboxylic acid cycle in Shewanella halifaxensis (strain HAW-EB4)

Class: Carbohydrate metabolism

Sub-pathway: succinate from succinyl-CoA (ligase route)
Step 1 of 1: Succinate--CoA ligase [ADP-forming] subunit beta, gene sucC (Shal_2487), UniProt B0TJP8, EC 6.2.1.5
  succinyl-CoA + ADP + phosphate => succinate + ATP + CoA [RHEA:17661]
  succinyl-CoA + GDP + phosphate => GTP + succinate + CoA [RHEA:22120]
  Cofactors: Mg(2+)
  Evidence for the pathway: by sequence model
